Dexamethasone (part 11 of 23)
Mus musculus, Comparative Toxicogenomics Database, MeSH D003907

- [1-Methyl-3-isobutylxanthine co-treated with Dexamethasone co-treated with INS1 protein] results in increased expression of PDHB mRNA (PMID 23428407)
- [1-Methyl-3-isobutylxanthine co-treated with Dexamethasone co-treated with INS1 protein] results in increased expression of PLIN1 mRNA (PMID 23428407, 39842701)
- [1-Methyl-3-isobutylxanthine co-treated with Dexamethasone co-treated with INS1 protein] results in increased expression of PPARG mRNA (PMID 23503329, 30248417, 30409764)
- [1-Methyl-3-isobutylxanthine co-treated with Dexamethasone co-treated with INS1 protein] results in increased expression of PPARG protein (PMID 25559859, 27475717, 30248417)
- [1-Methyl-3-isobutylxanthine co-treated with Dexamethasone co-treated with INS1 protein] results in increased expression of RARRES2 mRNA (PMID 23428407)
- [1-Methyl-3-isobutylxanthine co-treated with Dexamethasone co-treated with INS1 protein] results in increased expression of RETN mRNA (PMID 23428407)
- [1-Methyl-3-isobutylxanthine co-treated with Dexamethasone co-treated with INS1 protein] results in increased expression of RXRG mRNA (PMID 23428407)
- [1-Methyl-3-isobutylxanthine co-treated with Dexamethasone co-treated with INS1 protein] results in increased expression of SCD1 mRNA (PMID 23428407, 27475717, 30248417)
- [1-Methyl-3-isobutylxanthine co-treated with Dexamethasone co-treated with INS1 protein] results in increased expression of SCD1 protein (PMID 27475717, 30248417)
- [1-Methyl-3-isobutylxanthine co-treated with Dexamethasone co-treated with INS1 protein] results in increased expression of SCD2 mRNA (PMID 23428407)
- [1-Methyl-3-isobutylxanthine co-treated with Dexamethasone co-treated with INS1 protein] results in increased expression of SCD3 mRNA (PMID 23428407)
- [1-Methyl-3-isobutylxanthine co-treated with Dexamethasone co-treated with INS1 protein] results in increased expression of SCP2 mRNA (PMID 23428407)
- [1-Methyl-3-isobutylxanthine co-treated with Dexamethasone co-treated with INS1 protein] results in increased expression of SORBS1 mRNA (PMID 23428407)
- [1-Methyl-3-isobutylxanthine co-treated with Dexamethasone co-treated with INS1 protein] results in increased expression of SREBF1 mRNA (PMID 30248417)
- [1-Methyl-3-isobutylxanthine co-treated with Dexamethasone co-treated with INS1 protein] results in increased expression of SREBF1 protein (PMID 30248417, 30409764)
- [1-Methyl-3-isobutylxanthine co-treated with Dexamethasone co-treated with INS1 protein] results in increased expression of SUCLG1 mRNA (PMID 23428407)
- [1-Methyl-3-isobutylxanthine co-treated with Dexamethasone co-treated with INS1 protein] results in increased expression of TFAP2A mRNA (PMID 30409764)
- [1-Methyl-3-isobutylxanthine co-treated with Dexamethasone co-treated with INS1 protein] results in increased expression of UCP2 mRNA (PMID 23428407)
- [1-Methyl-3-isobutylxanthine co-treated with Dexamethasone co-treated with INS1 protein] results in increased phosphorylation of MAPK1 protein (PMID 25559859, 27475717, 30248417)
- [1-Methyl-3-isobutylxanthine co-treated with Dexamethasone co-treated with INS1 protein] results in increased phosphorylation of MAPK3 protein (PMID 25559859, 27475717, 30248417)
- [1-Methyl-3-isobutylxanthine co-treated with Dexamethasone co-treated with INS1 protein] results in increased phosphorylation of PRKACA protein (PMID 30248417)
- [1-Methyl-3-isobutylxanthine co-treated with Dexamethasone co-treated with INS1 protein] results in increased phosphorylation of RB1 protein (PMID 25559859)
- [1-Methyl-3-isobutylxanthine co-treated with Dexamethasone co-treated with INS1 protein] results in increased phosphorylation of RPS6KB1 protein (PMID 30248417)
- 2,2',3',4,4',5-hexachlorobiphenyl inhibits the reaction [[Dexamethasone co-treated with INS1 protein co-treated with 1-Methyl-3-isobutylxanthine] results in increased cleavage of PARP1 protein] (PMID 29704545)
- 2,2',3',4,4',5-hexachlorobiphenyl promotes the reaction [[Dexamethasone co-treated with INS1 protein co-treated with 1-Methyl-3-isobutylxanthine] results in increased expression of PPARG protein] (PMID 29704545)
- 2-chloro-5-nitrobenzanilide inhibits the reaction [[Dexamethasone co-treated with INS1 protein co-treated with 1-Methyl-3-isobutylxanthine co-treated with perfluorooctanoic acid] results in increased expression of LPL mRNA] (PMID 29094436)
- 2-chloro-5-nitrobenzanilide inhibits the reaction [[Dexamethasone co-treated with INS1 protein co-treated with 1-Methyl-3-isobutylxanthine co-treated with perfluorooctanoic acid] results in increased expression of PPARG mRNA] (PMID 29094436)
- 2-chloro-5-nitrobenzanilide inhibits the reaction [[Dexamethasone co-treated with INS1 protein co-treated with 1-Methyl-3-isobutylxanthine co-treated with perfluorooctanoic acid] results in increased expression of PPARG protein] (PMID 29094436)
- [2-ethylhexyldiphenylphosphate co-treated with Dexamethasone co-treated with 1-Methyl-3-isobutylxanthine co-treated with INS1 protein] results in decreased expression of MIR155 mRNA (PMID 36764644)
- [2-ethylhexyldiphenylphosphate co-treated with Dexamethasone co-treated with 1-Methyl-3-isobutylxanthine co-treated with INS1 protein] results in decreased expression of MIR335 mRNA (PMID 36764644)
- [2-ethylhexyldiphenylphosphate co-treated with Dexamethasone co-treated with 1-Methyl-3-isobutylxanthine co-treated with INS1 protein] results in increased expression of LPL mRNA (PMID 36764644)
- [2-ethylhexyldiphenylphosphate co-treated with Dexamethasone co-treated with 1-Methyl-3-isobutylxanthine co-treated with INS1 protein] results in increased expression of MIR193A mRNA (PMID 36764644)
- [2-ethylhexyldiphenylphosphate co-treated with Dexamethasone co-treated with 1-Methyl-3-isobutylxanthine co-treated with INS1 protein] results in increased expression of MIR205 mRNA (PMID 36764644)
- [2-ethylhexyldiphenylphosphate co-treated with Dexamethasone co-treated with 1-Methyl-3-isobutylxanthine co-treated with INS1 protein] results in increased expression of MIR708 mRNA (PMID 36764644)
- [2-ethylhexyldiphenylphosphate co-treated with Dexamethasone co-treated with 1-Methyl-3-isobutylxanthine co-treated with INS1 protein] results in increased expression of PPARG mRNA (PMID 36764644)
- [2-ethylhexyldiphenylphosphate co-treated with Dexamethasone co-treated with 1-Methyl-3-isobutylxanthine co-treated with INS1 protein] results in increased expression of PPARG protein (PMID 36764644)
- 3,5,6-trichloro-2-pyridinol promotes the reaction [[Dexamethasone co-treated with 1-Methyl-3-isobutylxanthine co-treated with INS1 protein] results in increased expression of PPARG mRNA] (PMID 32017950)
- [Acrylamide co-treated with 1-Methyl-3-isobutylxanthine co-treated with Dexamethasone co-treated with INS1 protein] results in increased phosphorylation of MAPK1 protein (PMID 30409764)
- [Acrylamide co-treated with 1-Methyl-3-isobutylxanthine co-treated with Dexamethasone co-treated with INS1 protein] results in increased phosphorylation of MAPK3 protein (PMID 30409764)
- Acrylamide inhibits the reaction [[1-Methyl-3-isobutylxanthine co-treated with Dexamethasone co-treated with INS1 protein] results in increased expression of LPL mRNA] (PMID 30409764)
- Acrylamide inhibits the reaction [[1-Methyl-3-isobutylxanthine co-treated with Dexamethasone co-treated with INS1 protein] results in increased expression of TFAP2A mRNA] (PMID 30409764)
- Acrylamide promotes the reaction [[1-Methyl-3-isobutylxanthine co-treated with Dexamethasone co-treated with INS1 protein] results in increased expression of PPARG mRNA] (PMID 30409764)
- Acrylamide promotes the reaction [[1-Methyl-3-isobutylxanthine co-treated with Dexamethasone co-treated with INS1 protein] results in increased expression of PPARG protein] (PMID 30409764)
- Acrylamide promotes the reaction [[1-Methyl-3-isobutylxanthine co-treated with Dexamethasone co-treated with INS1 protein] results in increased expression of SREBF1 protein] (PMID 30409764)
- andrographolide inhibits the reaction [[1-Methyl-3-isobutylxanthine co-treated with Dexamethasone co-treated with INS1 protein] results in increased expression of PPARG protein] (PMID 27475717)
- andrographolide inhibits the reaction [[1-Methyl-3-isobutylxanthine co-treated with Dexamethasone co-treated with INS1 protein] results in increased expression of SCD1 mRNA] (PMID 27475717)
- andrographolide inhibits the reaction [[1-Methyl-3-isobutylxanthine co-treated with Dexamethasone co-treated with INS1 protein] results in increased expression of SCD1 protein] (PMID 27475717)
- andrographolide inhibits the reaction [[1-Methyl-3-isobutylxanthine co-treated with Dexamethasone co-treated with INS1 protein] results in increased phosphorylation of MAPK1 protein] (PMID 27475717)
- andrographolide inhibits the reaction [[1-Methyl-3-isobutylxanthine co-treated with Dexamethasone co-treated with INS1 protein] results in increased phosphorylation of MAPK3 protein] (PMID 27475717)
- arachidonyl-2-chloroethylamide inhibits the reaction [INS1 protein inhibits the reaction [[Cyclic AMP co-treated with Dexamethasone] results in increased expression of PEPCK protein]] (PMID 26847930)
- [Ascorbic Acid co-treated with beta-glycerophosphoric acid co-treated with Dexamethasone co-treated with INS1 protein co-treated with Firemaster 550] results in decreased expression of SP7 mRNA (PMID 25062436)
- [Ascorbic Acid co-treated with beta-glycerophosphoric acid co-treated with Dexamethasone co-treated with INS1 protein co-treated with triphenyl phosphate] results in decreased expression of SP7 mRNA (PMID 25062436)
- [bisphenol A co-treated with INS1 protein co-treated with 1-Methyl-3-isobutylxanthine co-treated with Dexamethasone] affects the expression of PPARG mRNA (PMID 33203037)
- [bisphenol A co-treated with INS1 protein co-treated with 1-Methyl-3-isobutylxanthine co-treated with Dexamethasone] affects the expression of TNF mRNA (PMID 33203037)
- [bisphenol A co-treated with INS1 protein co-treated with 1-Methyl-3-isobutylxanthine co-treated with Dexamethasone] affects the methylation of PPARG promoter (PMID 33203037)
- [bisphenol S co-treated with Dexamethasone co-treated with 1-Methyl-3-isobutylxanthine co-treated with INS1 protein] affects the expression of PPARG protein (PMID 32220626)
- Chlorpyrifos promotes the reaction [[Dexamethasone co-treated with 1-Methyl-3-isobutylxanthine co-treated with INS1 protein] results in increased expression of PPARG mRNA] (PMID 32017950)
- [Dexamethasone co-treated with 1-Methyl-3-isobutylxanthine co-treated with INS1 protein] affects the expression of PPARG mRNA (PMID 28921615)
- [Dexamethasone co-treated with 1-Methyl-3-isobutylxanthine co-treated with INS1 protein co-treated with Quercetin] results in increased phosphorylation of PRKAB1 protein (PMID 18586010)
- [Dexamethasone co-treated with 1-Methyl-3-isobutylxanthine co-treated with INS1 protein] results in increased expression of LIPE mRNA (PMID 34302803)
- [Dexamethasone co-treated with 1-Methyl-3-isobutylxanthine co-treated with INS1 protein] results in increased expression of LPL mRNA (PMID 34302803)
- [Dexamethasone co-treated with 1-Methyl-3-isobutylxanthine co-treated with INS1 protein] results in increased expression of MGLL mRNA (PMID 34302803)
- [Dexamethasone co-treated with 1-Methyl-3-isobutylxanthine co-treated with INS1 protein] results in increased expression of PNPLA2 mRNA (PMID 34302803)
- [Dexamethasone co-treated with 1-Methyl-3-isobutylxanthine co-treated with INS1 protein] results in increased expression of PPARG mRNA (PMID 23152186, 32017950, 34302803)
- [Dexamethasone co-treated with 1-Methyl-3-isobutylxanthine co-treated with INS1 protein] results in increased expression of PPARG protein (PMID 18586010, 32017950)
- [Dexamethasone co-treated with 1-Methyl-3-isobutylxanthine co-treated with INS1 protein] results in increased expression of SCD1 mRNA (PMID 34302803)
- [Dexamethasone co-treated with 1-Methyl-3-isobutylxanthine co-treated with INS1 protein] results in increased expression of SLC2A4 mRNA (PMID 34302803)
- [Dexamethasone co-treated with 1-Methyl-3-isobutylxanthine co-treated with INS1 protein] results in increased expression of SREBF1 protein (PMID 18586010)
- [Dexamethasone co-treated with 1-Methyl-3-isobutylxanthine co-treated with INS1 protein] results in increased phosphorylation of MAPK1 protein (PMID 18586010, 34302803)
- [Dexamethasone co-treated with 1-Methyl-3-isobutylxanthine co-treated with INS1 protein] results in increased phosphorylation of MAPK3 protein (PMID 18586010, 34302803)
- [Dexamethasone co-treated with INS1 protein co-treated with 1-Methyl-3-isobutylxanthine co-treated with perfluorooctanoic acid] results in decreased methylation of PPARG promoter (PMID 29094436)
- [Dexamethasone co-treated with INS1 protein co-treated with 1-Methyl-3-isobutylxanthine co-treated with perfluorooctanoic acid] results in increased expression of LPL mRNA (PMID 29094436)
- [Dexamethasone co-treated with INS1 protein co-treated with 1-Methyl-3-isobutylxanthine co-treated with perfluorooctanoic acid] results in increased expression of PPARG mRNA (PMID 29094436)
- [Dexamethasone co-treated with INS1 protein co-treated with 1-Methyl-3-isobutylxanthine co-treated with perfluorooctanoic acid] results in increased expression of PPARG protein (PMID 29094436)
- [Dexamethasone co-treated with INS1 protein co-treated with 1-Methyl-3-isobutylxanthine] results in increased cleavage of PARP1 protein (PMID 29704545)
- [Dexamethasone co-treated with INS1 protein co-treated with 1-Methyl-3-isobutylxanthine] results in increased expression of PPARG protein (PMID 29704545)
- [Dexamethasone co-treated with INS1 protein] results in increased expression of LPL mRNA (PMID 9543393)
- [Dexamethasone co-treated with INS1 protein] results in increased expression of NR1D1 mRNA (PMID 9543393)
- [Dexamethasone co-treated with INS1 protein] results in increased expression of PPARG mRNA (PMID 9543393)
- [Dexamethasone co-treated with INS1 protein] results in increased expression of RORA mRNA (PMID 9543393)
- [Dexamethasone co-treated with INS1 protein] results in increased expression of RORC mRNA (PMID 9543393)
- [Dexamethasone co-treated with Rosiglitazone co-treated with 1-Methyl-3-isobutylxanthine co-treated with INS1 protein] results in decreased expression of KLF4 mRNA (PMID 16054899)
- [Dexamethasone co-treated with Rosiglitazone co-treated with 1-Methyl-3-isobutylxanthine co-treated with INS1 protein] results in decreased expression of KLF5 mRNA (PMID 16054899)
- [Dexamethasone co-treated with Rosiglitazone co-treated with 1-Methyl-3-isobutylxanthine co-treated with INS1 protein] results in decreased expression of LIPA mRNA (PMID 16054899)
- [Dexamethasone co-treated with Rosiglitazone co-treated with 1-Methyl-3-isobutylxanthine co-treated with INS1 protein] results in decreased expression of MARCKS mRNA (PMID 16054899)
- [Dexamethasone co-treated with Rosiglitazone co-treated with 1-Methyl-3-isobutylxanthine co-treated with INS1 protein] results in decreased expression of MFAP5 mRNA (PMID 16054899)
- [Dexamethasone co-treated with Rosiglitazone co-treated with 1-Methyl-3-isobutylxanthine co-treated with INS1 protein] results in decreased expression of MMP16 mRNA (PMID 16054899)
- [Dexamethasone co-treated with Rosiglitazone co-treated with 1-Methyl-3-isobutylxanthine co-treated with INS1 protein] results in decreased expression of MSMO1 mRNA (PMID 16054899)
- [Dexamethasone co-treated with Rosiglitazone co-treated with 1-Methyl-3-isobutylxanthine co-treated with INS1 protein] results in decreased expression of NID2 mRNA (PMID 16054899)
- [Dexamethasone co-treated with Rosiglitazone co-treated with 1-Methyl-3-isobutylxanthine co-treated with INS1 protein] results in decreased expression of OGN mRNA (PMID 16054899)
- [Dexamethasone co-treated with Rosiglitazone co-treated with 1-Methyl-3-isobutylxanthine co-treated with INS1 protein] results in decreased expression of OMD mRNA (PMID 16054899)
- [Dexamethasone co-treated with Rosiglitazone co-treated with 1-Methyl-3-isobutylxanthine co-treated with INS1 protein] results in decreased expression of PCDH7 mRNA (PMID 16054899)
- [Dexamethasone co-treated with Rosiglitazone co-treated with 1-Methyl-3-isobutylxanthine co-treated with INS1 protein] results in decreased expression of PDGFRB mRNA (PMID 16054899)
- [Dexamethasone co-treated with Rosiglitazone co-treated with 1-Methyl-3-isobutylxanthine co-treated with INS1 protein] results in decreased expression of PLAT mRNA (PMID 16054899)
- [Dexamethasone co-treated with Rosiglitazone co-treated with 1-Methyl-3-isobutylxanthine co-treated with INS1 protein] results in decreased expression of PLK2 mRNA (PMID 16054899)
- [Dexamethasone co-treated with Rosiglitazone co-treated with 1-Methyl-3-isobutylxanthine co-treated with INS1 protein] results in decreased expression of PLSCR2 mRNA (PMID 16054899)
- [Dexamethasone co-treated with Rosiglitazone co-treated with 1-Methyl-3-isobutylxanthine co-treated with INS1 protein] results in decreased expression of PLTP mRNA (PMID 16054899)
- [Dexamethasone co-treated with Rosiglitazone co-treated with 1-Methyl-3-isobutylxanthine co-treated with INS1 protein] results in decreased expression of PTGIS mRNA (PMID 16054899)
- [Dexamethasone co-treated with Rosiglitazone co-treated with 1-Methyl-3-isobutylxanthine co-treated with INS1 protein] results in decreased expression of RPS6KA4 mRNA (PMID 16054899)
- [Dexamethasone co-treated with Rosiglitazone co-treated with 1-Methyl-3-isobutylxanthine co-treated with INS1 protein] results in decreased expression of RRAS mRNA (PMID 16054899)
- [Dexamethasone co-treated with Rosiglitazone co-treated with 1-Methyl-3-isobutylxanthine co-treated with INS1 protein] results in decreased expression of SDC2 mRNA (PMID 16054899)
- [Dexamethasone co-treated with Rosiglitazone co-treated with 1-Methyl-3-isobutylxanthine co-treated with INS1 protein] results in decreased expression of SERPING1 mRNA (PMID 16054899)
- [Dexamethasone co-treated with Rosiglitazone co-treated with 1-Methyl-3-isobutylxanthine co-treated with INS1 protein] results in decreased expression of SFRP1 mRNA (PMID 16054899)
- [Dexamethasone co-treated with Rosiglitazone co-treated with 1-Methyl-3-isobutylxanthine co-treated with INS1 protein] results in decreased expression of SFRP2 mRNA (PMID 16054899)
- [Dexamethasone co-treated with Rosiglitazone co-treated with 1-Methyl-3-isobutylxanthine co-treated with INS1 protein] results in decreased expression of SLC12A2 mRNA (PMID 16054899)
- [Dexamethasone co-treated with Rosiglitazone co-treated with 1-Methyl-3-isobutylxanthine co-treated with INS1 protein] results in decreased expression of SLPI mRNA (PMID 16054899)
- [Dexamethasone co-treated with Rosiglitazone co-treated with 1-Methyl-3-isobutylxanthine co-treated with INS1 protein] results in decreased expression of SOD3 mRNA (PMID 16054899)
- [Dexamethasone co-treated with Rosiglitazone co-treated with 1-Methyl-3-isobutylxanthine co-treated with INS1 protein] results in decreased expression of SQLE mRNA (PMID 16054899)
- [Dexamethasone co-treated with Rosiglitazone co-treated with 1-Methyl-3-isobutylxanthine co-treated with INS1 protein] results in decreased expression of TAGLN mRNA (PMID 16054899)
- [Dexamethasone co-treated with Rosiglitazone co-treated with 1-Methyl-3-isobutylxanthine co-treated with INS1 protein] results in decreased expression of TGTP2 mRNA (PMID 16054899)
- [Dexamethasone co-treated with Rosiglitazone co-treated with 1-Methyl-3-isobutylxanthine co-treated with INS1 protein] results in decreased expression of THBS1 mRNA (PMID 16054899)
- [Dexamethasone co-treated with Rosiglitazone co-treated with 1-Methyl-3-isobutylxanthine co-treated with INS1 protein] results in decreased expression of THBS2 mRNA (PMID 16054899)
- [Dexamethasone co-treated with Rosiglitazone co-treated with 1-Methyl-3-isobutylxanthine co-treated with INS1 protein] results in decreased expression of TIMP1 mRNA (PMID 16054899)
- [Dexamethasone co-treated with Rosiglitazone co-treated with 1-Methyl-3-isobutylxanthine co-treated with INS1 protein] results in decreased expression of TIMP2 mRNA (PMID 16054899)
- [Dexamethasone co-treated with Rosiglitazone co-treated with 1-Methyl-3-isobutylxanthine co-treated with INS1 protein] results in decreased expression of TIMP3 mRNA (PMID 16054899)
- [Dexamethasone co-treated with Rosiglitazone co-treated with 1-Methyl-3-isobutylxanthine co-treated with INS1 protein] results in decreased expression of TNFRSF11B mRNA (PMID 16054899)
- [Dexamethasone co-treated with Rosiglitazone co-treated with 1-Methyl-3-isobutylxanthine co-treated with INS1 protein] results in decreased expression of TPM1 mRNA (PMID 16054899)
- [Dexamethasone co-treated with Rosiglitazone co-treated with 1-Methyl-3-isobutylxanthine co-treated with INS1 protein] results in decreased expression of TUBA1A mRNA (PMID 16054899)
- [Dexamethasone co-treated with Rosiglitazone co-treated with 1-Methyl-3-isobutylxanthine co-treated with INS1 protein] results in decreased expression of TUBB2A mRNA (PMID 16054899)
- [Dexamethasone co-treated with Rosiglitazone co-treated with 1-Methyl-3-isobutylxanthine co-treated with INS1 protein] results in decreased expression of TUBB3 mRNA (PMID 16054899)
- [Dexamethasone co-treated with Rosiglitazone co-treated with 1-Methyl-3-isobutylxanthine co-treated with INS1 protein] results in decreased expression of VCAM1 mRNA (PMID 16054899)
- [Dexamethasone co-treated with Rosiglitazone co-treated with 1-Methyl-3-isobutylxanthine co-treated with INS1 protein] results in decreased expression of VEGFD mRNA (PMID 16054899)
- [Dexamethasone co-treated with Rosiglitazone co-treated with 1-Methyl-3-isobutylxanthine co-treated with INS1 protein] results in decreased expression of YWHAH mRNA (PMID 16054899)
- [Dexamethasone co-treated with Rosiglitazone co-treated with 1-Methyl-3-isobutylxanthine co-treated with INS1 protein] results in increased expression of IRS2 mRNA (PMID 16054899)
- [Dexamethasone co-treated with Rosiglitazone co-treated with 1-Methyl-3-isobutylxanthine co-treated with INS1 protein] results in increased expression of KITL mRNA (PMID 16054899)
- [Dexamethasone co-treated with Rosiglitazone co-treated with 1-Methyl-3-isobutylxanthine co-treated with INS1 protein] results in increased expression of LAMB1 mRNA (PMID 16054899)
- [Dexamethasone co-treated with Rosiglitazone co-treated with 1-Methyl-3-isobutylxanthine co-treated with INS1 protein] results in increased expression of LBP mRNA (PMID 16054899)
- [Dexamethasone co-treated with Rosiglitazone co-treated with 1-Methyl-3-isobutylxanthine co-treated with INS1 protein] results in increased expression of LCN2 mRNA (PMID 16054899)
- [Dexamethasone co-treated with Rosiglitazone co-treated with 1-Methyl-3-isobutylxanthine co-treated with INS1 protein] results in increased expression of LDHB mRNA (PMID 16054899)
- [Dexamethasone co-treated with Rosiglitazone co-treated with 1-Methyl-3-isobutylxanthine co-treated with INS1 protein] results in increased expression of LGALS1 mRNA (PMID 16054899)
- [Dexamethasone co-treated with Rosiglitazone co-treated with 1-Methyl-3-isobutylxanthine co-treated with INS1 protein] results in increased expression of LPL mRNA (PMID 16054899)
- [Dexamethasone co-treated with Rosiglitazone co-treated with 1-Methyl-3-isobutylxanthine co-treated with INS1 protein] results in increased expression of MAPK4 mRNA (PMID 16054899)
- [Dexamethasone co-treated with Rosiglitazone co-treated with 1-Methyl-3-isobutylxanthine co-treated with INS1 protein] results in increased expression of MGLL mRNA (PMID 16054899)
- [Dexamethasone co-treated with Rosiglitazone co-treated with 1-Methyl-3-isobutylxanthine co-treated with INS1 protein] results in increased expression of MGST1 mRNA (PMID 16054899)
- [Dexamethasone co-treated with Rosiglitazone co-treated with 1-Methyl-3-isobutylxanthine co-treated with INS1 protein] results in increased expression of MT1 mRNA (PMID 16054899)
- [Dexamethasone co-treated with Rosiglitazone co-treated with 1-Methyl-3-isobutylxanthine co-treated with INS1 protein] results in increased expression of MT2 mRNA (PMID 16054899)
- [Dexamethasone co-treated with Rosiglitazone co-treated with 1-Methyl-3-isobutylxanthine co-treated with INS1 protein] results in increased expression of NAMPT mRNA (PMID 16054899)
- [Dexamethasone co-treated with Rosiglitazone co-treated with 1-Methyl-3-isobutylxanthine co-treated with INS1 protein] results in increased expression of ORM1 mRNA (PMID 16054899)
- [Dexamethasone co-treated with Rosiglitazone co-treated with 1-Methyl-3-isobutylxanthine co-treated with INS1 protein] results in increased expression of ORM2 mRNA (PMID 16054899)
- [Dexamethasone co-treated with Rosiglitazone co-treated with 1-Methyl-3-isobutylxanthine co-treated with INS1 protein] results in increased expression of ORM3 mRNA (PMID 16054899)
- [Dexamethasone co-treated with Rosiglitazone co-treated with 1-Methyl-3-isobutylxanthine co-treated with INS1 protein] results in increased expression of PCX mRNA (PMID 16054899)
- [Dexamethasone co-treated with Rosiglitazone co-treated with 1-Methyl-3-isobutylxanthine co-treated with INS1 protein] results in increased expression of PDK4 mRNA (PMID 16054899)
- [Dexamethasone co-treated with Rosiglitazone co-treated with 1-Methyl-3-isobutylxanthine co-treated with INS1 protein] results in increased expression of PER1 mRNA (PMID 16054899)
- [Dexamethasone co-treated with Rosiglitazone co-treated with 1-Methyl-3-isobutylxanthine co-treated with INS1 protein] results in increased expression of PLIN2 mRNA (PMID 16054899)
- [Dexamethasone co-treated with Rosiglitazone co-treated with 1-Methyl-3-isobutylxanthine co-treated with INS1 protein] results in increased expression of PLXNA2 mRNA (PMID 16054899)
- [Dexamethasone co-treated with Rosiglitazone co-treated with 1-Methyl-3-isobutylxanthine co-treated with INS1 protein] results in increased expression of POR mRNA (PMID 16054899)
- [Dexamethasone co-treated with Rosiglitazone co-treated with 1-Methyl-3-isobutylxanthine co-treated with INS1 protein] results in increased expression of PPARG mRNA (PMID 16054899)
- [Dexamethasone co-treated with Rosiglitazone co-treated with 1-Methyl-3-isobutylxanthine co-treated with INS1 protein] results in increased expression of PTP4A1 mRNA (PMID 16054899)
- [Dexamethasone co-treated with Rosiglitazone co-treated with 1-Methyl-3-isobutylxanthine co-treated with INS1 protein] results in increased expression of RASA3 mRNA (PMID 16054899)
- [Dexamethasone co-treated with Rosiglitazone co-treated with 1-Methyl-3-isobutylxanthine co-treated with INS1 protein] results in increased expression of RGS2 mRNA (PMID 16054899)
- [Dexamethasone co-treated with Rosiglitazone co-treated with 1-Methyl-3-isobutylxanthine co-treated with INS1 protein] results in increased expression of SCD1 mRNA (PMID 16054899)
- [Dexamethasone co-treated with Rosiglitazone co-treated with 1-Methyl-3-isobutylxanthine co-treated with INS1 protein] results in increased expression of SERPINA3N mRNA (PMID 16054899)
- [Dexamethasone co-treated with Rosiglitazone co-treated with 1-Methyl-3-isobutylxanthine co-treated with INS1 protein] results in increased expression of SERPINE1 mRNA (PMID 16054899)
- [Dexamethasone co-treated with Rosiglitazone co-treated with 1-Methyl-3-isobutylxanthine co-treated with INS1 protein] results in increased expression of SGK1 mRNA (PMID 16054899)
- [Dexamethasone co-treated with Rosiglitazone co-treated with 1-Methyl-3-isobutylxanthine co-treated with INS1 protein] results in increased expression of SLC4A4 mRNA (PMID 16054899)
- [Dexamethasone co-treated with Rosiglitazone co-treated with 1-Methyl-3-isobutylxanthine co-treated with INS1 protein] results in increased expression of SOD2 mRNA (PMID 16054899)
- [Dexamethasone co-treated with Rosiglitazone co-treated with 1-Methyl-3-isobutylxanthine co-treated with INS1 protein] results in increased expression of SPHK1 mRNA (PMID 16054899)
- [Dexamethasone co-treated with Rosiglitazone co-treated with 1-Methyl-3-isobutylxanthine co-treated with INS1 protein] results in increased expression of SREBF1 mRNA (PMID 16054899)
- [Dexamethasone co-treated with Rosiglitazone co-treated with 1-Methyl-3-isobutylxanthine co-treated with INS1 protein] results in increased expression of SULT1A1 mRNA (PMID 16054899)
- [Dexamethasone co-treated with Rosiglitazone co-treated with 1-Methyl-3-isobutylxanthine co-treated with INS1 protein] results in increased expression of TEAD4 mRNA (PMID 16054899)
- [Dexamethasone co-treated with Rosiglitazone co-treated with 1-Methyl-3-isobutylxanthine co-treated with INS1 protein] results in increased expression of TOB1 mRNA (PMID 16054899)
- [Dexamethasone co-treated with Rosiglitazone co-treated with 1-Methyl-3-isobutylxanthine co-treated with INS1 protein] results in increased expression of VCAN mRNA (PMID 16054899)
- [Dexamethasone co-treated with Rosiglitazone co-treated with 1-Methyl-3-isobutylxanthine co-treated with INS1 protein] results in increased expression of XDH mRNA (PMID 16054899)
